Category: Sciatic Neuropathy
Organism: Homo sapiens
Source: DisGeNet, disease

Members (4):
1. CALCA, RARA, RARB, RXRA